Curated chemical-gene interactions, Comparative Toxicogenomics Database
Organism: Rattus norvegicus

Effects on cell and tissue processes:
- the compound results in decreased regulation of blood pressure, in Cardiovascular System (PMID 9421286)
- the compound results in increased regulation of heart rate, in Heart (PMID 9421286)

Compound: saprisartan potassium (MeSH C089586)
